Oxidative Stress in Spinocerebellar Ataxia Type 3 and Its Attenuation by Herbal Remedies in Traditional Chinese Medicine: A Systematic Review
Oxidative Stress in Spinocerebellar Ataxia Type 3 and Its Attenuation by Herbal Remedies in Traditional Chinese Medicine: A Systematic Review. Nur Shahirah Mohd Hisam, et al. Antioxidants (Basel). 2024 Mar;13(3). PMC10968558, F6

Modes of action of herbal remedies in TCM in the management of SCA3: Activation of antioxidant pathways, activation of UPS and autophagy, regulation of apoptosis, proinflammatory signaling pathway, and chaperones, regulation of mitochondrial function and biogenesis, and restoration of neurotransmission and synaptic plasticity

Candidate Homo sapiens genes, from OCR of the figure and alias matching: CAT, HMOX1, SOD2, SOD1, NQO1, NFE2L2, GCLC, GSTP1, ATXN3, PPARGC1A, CYCS, SOD3, GSTA4, BCL2L1, BAX, SYT1, TP53, ITPR1, PLCB4, HSPA8, HSF1
